A compound

## Reactions
Methylamine + H2O + 2 Amicyanin <=> Formaldehyde + Ammonia + 2 this compound + 2 H+ (R00606, EC 1.4.9.1)

This compound is Reduced amicyanin.
KEGG compound C19672

## Cross-references
PubChem: 135626140
